Reaction: H(+) + L-glutamate + S-(3-methylbutan-3-yl)-L-cysteinylglycine = Gamma-Glutamylfelinylglycine + H2O
Mass and charge balanced.
Compounds:
- H(+) (MNXM1; mnx:PROTON), H, charge 1, SMILES [H+]
- L-glutamate (MNXM741173; chebi:29985), C5H8NO4, charge -1, SMILES [NH3+][C@@H](CCC(=O)[O-])C(=O)[O-]
- S-(3-methylbutan-3-yl)-L-cysteinylglycine (MNXM819066; metacycM:CPD-21345), C10H20N2O4S, charge 0, SMILES CC(C)(CCO)SC[C@H]([NH3+])C(=O)NCC(=O)[O-]
- Gamma-Glutamylfelinylglycine (MNXM819065; chebi:195571), C15H27N3O7S, charge 0, SMILES CC(C)(CCO)SC[C@H](NC(=O)CC[C@H](N)C(=O)O)C(=O)NCC(=O)O
- H2O (WATER; mnx:WATER), H2O, charge 0, SMILES [H]O[H]

The same reaction in each source database:
- MetaCyc: 3-(glutathion-S-yl)-(3-methyl)butanol + H2O => S-(3-methylbutan-3-yl)-L-cysteinylglycine + L-glutamate
- ModelSEED: H2O + 3-(glutathion-S-yl)-(3-methyl)butanol = L-Glutamate + 3-methylbutanol-cysteinylglycine

Names: glutathione gamma-glutamate hydrolase
EC numbers: 3.4.19.13 (glutathione gamma-glutamate hydrolase)
Source identifiers: MetaCyc RXN-19732, ModelSEED rxn44226
MetaNetX MNXR185606
